MNXR200902: reaction in the MetaNetX namespace

Reaction: L-alanine + L-cysteine = L-alanyl-L-cysteine + H2O
Mass and charge balanced.
Compounds:
- L-alanine (MNXM1105732; chebi:57972), C3H7NO2, charge 0, SMILES C[C@H]([NH3+])C(=O)[O-]
- L-cysteine (MNXM738068; chebi:35235), C3H7NO2S, charge 0, SMILES [NH3+][C@@H](CS)C(=O)[O-]
- L-alanyl-L-cysteine (MNXM118875; chebi:169958), C6H12N2O3S, charge 0, SMILES C[C@H]([NH3+])C(=O)N[C@@H](CS)C(=O)[O-]
- H2O (WATER; mnx:WATER), H2O, charge 0, SMILES [H]O[H]

The same reaction in each source database:
- Rhea 67380: L-alanyl-L-cysteine + H2O = L-cysteine + L-alanine
